Protein complexes predicted from mass spectrometry experiments, hu.MAP 3.0, confidence level 1 of 6 (1 is the highest)
Organism: Homo sapiens

Complex 05400.1: C1orf52, YJU2
Complex 05401.1: ZNF691, NARF
Complex 05402.1: MAPK11, MAPK14, MAPKAPK3, RNF138, RHBDF1, MKNK1, DUSP16, MKNK2
Complex 05403.1: MARCHF5, OR12D3
Complex 05404.1: ZNF202, ZNF483
Complex 05405.1: NPM2, GOPC, FKBP11
Complex 05406.1: NGDN, NOL10
Complex 05407.1: LAMC2, TMEM45B, ERP27
Complex 05408.1: SLC38A12, CHODL
Complex 05409.1: ARL10, HEYL
Complex 05410.1: TAS1R2, ADAM2, LRRC3
Complex 05411.1: IFT56, IFT88, IFT70A, IFT20, IFT70B, IFT54, IFT81, IFT38, IFT74, IFT27, IFT22, IFT46, IFT57, IFT80, IFT172, IFT52, IFT25
Complex 05412.1: SLC17A2, ABCD4, KCNT2, ABCB9, ANO10, UBQLN2, RHBDD3
Complex 05413.1: EFNA4, NR6A1
Complex 05414.1: RRP36, DCAF13
Complex 05415.1: PAK1, PAK2, ARHGEF7, GIT2, ARHGEF6, NT5DC3, FBXO28, GIT1
Complex 05416.1: PARS2, HSPB9
Complex 05417.1: NXPH1, SP3, PCDH1
Complex 05418.1: ZNF562, ZNF836, ZNF561
Complex 05419.1: HTR3E, NPW, POPDC1
Complex 05420.1: MTHFD2, HENMT1, HDHD3, MTHFD2L
Complex 05421.1: RO60, CYP20A1, PUF60
Complex 05422.1: PTMA, PPIL3
Complex 05423.1: DGKG, DGKD, DGKH, ZC2HC1A
Complex 05424.1: FPR1, MEST
Complex 05425.1: DENND11, AMD1, GADD45A, FREM2, FAT4, DKKL1, PCDHGA11
Complex 05426.1: SAC3D1, PRSS33
Complex 05427.1: KIF20A, MAP7D2
Complex 05428.1: EVI5, HOXC5, LY6G5B
Complex 05429.1: DXO, ARMC5
Complex 05430.1: CTC1, STN1
Complex 05431.1: FZD7, LAMP1, ADGRG6
Complex 05432.1: ATXN3, TOMM20L
Complex 05433.1: LSS, GGTLC1
Complex 05434.1: STX10, PTPRCAP, TMEM204
Complex 05435.1: RHBDL1, MAGI2
Complex 05436.1: ZNF675, ZNF492
Complex 05437.1: ZBTB46, ZBTB10
Complex 05438.1: CEACAM5, PADI6, EBF2
Complex 05439.1: LY6G6D, HERPUD1
